SCARB1
Organism: Homo sapiens
Identifier: Q8WTV0
Protein name: Scavenger receptor class B member 1

Regulation collected from pathway and interaction resources:
1. PTDSS1 (Phosphatidylserine synthase 1) activates SCARB1 [EMBRACE, Fantom5, HPMR, Ramilowski2015, Wang, connectomeDB2020, iTALK; PMID 8999945, 12016218]
2. APOE (Apolipoprotein E) acts on SCARB1 [CellTalkDB, Cellinker, EMBRACE, Fantom5, HPRD, ICELLNET, Ramilowski2015, STRING, connectomeDB2020, iTALK; PMID 12138091]
3. CREB1 (Cyclic AMP-responsive element-binding protein 1) activates SCARB1 [SPIKE; PMID 20864035]
4. SAA1 (Serum amyloid A-1 protein) activates SCARB1 [CellTalkDB, Fantom5, STRING, Wang, iTALK; PMID 15576377]
5. THBS1 (Thrombospondin-1) acts on SCARB1 [CellTalkDB, Fantom5, STRING, iTALK; PMID 32196115]
6. Signalling regulators without a cited paper, each activates SCARB1: PPARG [Wang]
7. NR1H4 (Bile acid receptor) induces transcription of SCARB1 [ExTRI, GEREDB, TRRUST, DoRothEA confidence D; PMID 16168958, 19620049, 19996107, 20956002, 22540009]
8. PPARA (Peroxisome proliferator-activated receptor alpha) induces transcription of SCARB1 [ExTRI, GEREDB, NTNU.Curated; PMID 10821819, 12511553, 12763030, 16530456, 16584836]
9. PPARG (Peroxisome proliferator-activated receptor gamma) induces transcription of SCARB1 [DoRothEA-A, ExTRI, GEREDB, HTRI, HTRIdb, NTNU.Curated, RegNetwork, TRED, DoRothEA confidence A; PMID 12763030, 16530456, 19156545]
10. RXRA (Retinoic acid receptor RXR-alpha) induces transcription of SCARB1 [GEREDB, NTNU.Curated, ReMap, DoRothEA confidence D; PMID 12763030, 16584836, 19156545]
11. SREBF1 (Sterol regulatory element-binding protein 1) induces transcription of SCARB1 [ExTRI, NTNU.Curated; PMID 10579331, 12470667, 15486308]
12. FOXO1 (Forkhead box protein O1) induces transcription of SCARB1 [GEREDB, ReMap, TFactS, DoRothEA confidence D; PMID 16492665, 17404186]
13. SP1 (Transcription factor Sp1) induces transcription of SCARB1 [ExTRI, ReMap, RegNetwork, TRED, DoRothEA confidence B; PMID 10801817, 12816880]
14. CREB1 (Cyclic AMP-responsive element-binding protein 1) induces transcription of SCARB1 [ExTRI, GEREDB, NTNU.Curated, ReMap, DoRothEA confidence D; PMID 16298471]
15. GLI1 (Transcription activator GLI1) induces transcription of SCARB1 [TFactS; PMID 19095649]
16. KLF4 (Krueppel-like factor 4) induces transcription of SCARB1 [ExTRI, NTNU.Curated; PMID 20718868]
17. MYC (Myc proto-oncogene protein) induces transcription of SCARB1 [ReMap, TFactS, DoRothEA confidence A; PMID 11983916]
18. NR3C1 (Glucocorticoid receptor) represses transcription of SCARB1 [ExTRI, NTNU.Curated, ReMap, DoRothEA confidence D; PMID 20463057]
19. SPI1 (Transcription factor PU.1) induces transcription of SCARB1 [ReMap, RegNetwork, TRED, TRRUST, DoRothEA confidence A; PMID 8007948]
20. SREBF2 (Sterol regulatory element-binding protein 2) induces transcription of SCARB1 [ExTRI, GEREDB, JASPAR, NTNU.Curated, ReMap, DoRothEA confidence C; PMID 15486308]
21. STAT1 (Signal transducer and activator of transcription 1-alpha/beta) represses transcription of SCARB1 [ExTRI, GEREDB, PAZAR, ReMap, TRRUST, DoRothEA confidence A; PMID 17998316]
22. STAT2 (Signal transducer and activator of transcription 2) represses transcription of SCARB1 [ExTRI, GEREDB, TRRUST, DoRothEA confidence D; PMID 17998316]
23. hsa-miR-185 targets the mRNA of SCARB1 [miRTarBase; PMID 23459944]
24. hsa-miR-223-3p targets the mRNA of SCARB1 [miRTarBase; PMID 23459944]
25. hsa-miR-96 targets the mRNA of SCARB1 [miRTarBase; PMID 23459944]
26. Binding partners, no direction known: APOA1 [HPRD, SPIKE; PMID 1076467, 16189514]; PDZK1 [BioGRID, HPRD, SPIKE; PMID 12119305, 10829064, 14551195, 16189514]

Intercellular roles and location: adhesion, cell surface, cell surface ligand, extracellular, intracellular, plasma membrane, plasma membrane transmembrane, receptor, transmembrane, transmembrane predicted